EC 1.14.13.122: chlorophyllide a oxygenase

Reaction catalysed:
- chlorophyllide a + 2 NADPH + 2 O2 + 2 H(+) = chlorophyllide b + 2 NADP(+) + 3 H2O
Other names: CAO; cholorophyll-b synthase
Comments:
- Catalyzes two successive hydroxylations at the 7-methyl group of chlorophyllide a.
- The second step yields the aldehyde hydrate, which loses H2O spontaneously to form chlorophyllide b.
- Chlorophyll a and protochlorophyllide a are not substrates.
- Formerly EC 1.13.12.14.
Class: Oxidoreductases (EC 1.-.-.-) > Acting on paired donors, with incorporation or reduction of molecular oxygen. The oxygen incorporated need not be derived from O2 (EC 1.14.-.-) > With NADH or NADPH as one donor, and incorporation of one atom of oxygen (EC 1.14.13.-)
Rhea reactions: chlorophyllide a + 2 NADPH + 2 O2 + 2 H(+) = chlorophyllide b + 2 NADP(+) + 3 H2O (RHEA:30359)
Pathways recorded on its proteins:
- Porphyrin-containing compound metabolism; chlorophyll biosynthesis (1)

Swiss-Prot proteins (4 in 4 organisms):
- Arabidopsis thaliana (Mouse-ear cress): CAO (Q9MBA1)
- Chlamydomonas reinhardtii (Chlamydomonas smithii): CAO (Q9ZWM5)
- Dunaliella salina (Green alga) (Protococcus salinus): CAO (Q9XJ38)
- Oryza sativa subsp. japonica (Rice): CAO (Q8S7E1)
